Olopatadine Hydrochloride
Cavia porcellus, Comparative Toxicogenomics Database, MeSH D000069605

Effects on cell and tissue processes:
- Olopatadine Hydrochloride results in decreased histamine secretion mediated by immunoglobulin, in Conjunctiva (PMID 8951675)
